Organism: Homo sapiens
Category: Metabolite Pathway / Drug Action

## Summary
Propiomazine is an H1-antihistamine. H1-antihistamines interfere with the agonist action of histamine at the H1 receptor and are administered to attenuate inflammatory process in order to treat conditions such as allergic rhinitis, allergic conjunctivitis, and urticaria. H1-antihistamines act on H1 receptors in T-cells to inhibit the immune response, in blood vessels to constrict dilated blood vessels, and in smooth muscles of lungs and intestines to relax those muscles. H1-antihistamines interfere with the agonist action of histamine at the H1 receptor and are administered to attenuate inflammatory process in order to treat conditions such as allergic rhinitis, allergic conjunctivitis, and urticaria. Reducing the activity of the NF-κB immune response transcription factor through the phospholipase C and the phosphatidylinositol (PIP2) signalling pathways also decreases antigen presentation and the expression of pro-inflammatory cytokines, cell adhesion molecules, and chemotactic factors. Furthermore, lowering calcium ion concentration leads to increased mast cell stability which reduces further histamine release. First-generation antihistamines readily cross the blood-brain barrier and cause sedation and other adverse central nervous system (CNS) effects (e.g. nervousness and insomnia). Second-generation antihistamines are more selective for H1-receptors of the peripheral nervous system (PNS) and do not cross the blood-brain barrier. Consequently, these newer drugs elicit fewer adverse drug reactions.

## Proteins
Nuclear factor NF-kappa-B p105 subunit (NFKB1, P19838); Inositol 1,4,5-trisphosphate receptor type 1 (ITPR1, Q14643); Protein kinase C alpha type (PRKCA, P17252); Voltage-dependent P/Q-type calcium channel subunit alpha-1A (CACNA1A, O00555); Voltage-dependent L-type calcium channel subunit beta-1 (CACNB1, Q02641); Voltage-dependent calcium channel subunit alpha-2/delta-2 (CACNA2D2, Q9NY47); Histamine H1 receptor (HRH1, P35367); Phospholipase

## Genes in the diagram
PRKCB, GNAQ, PLCB1

## Compounds and other labels in the diagram
Antigen; Calcium; diacylglycerol; Histamine; Inhibition; Inositol 1,4,5-trisphosphate; Phosphatidylinositol 4,5-bisphosphate; Propiomazine; Protein

## References
PMID 22035879, PMID 7913608, PMID 2174351, PMID 29126136, PMID 11118617, PMID 10760467, PMID 9628581, PMID 7945203, PMID 7852357, PMID 7500840, PMID 11176968, PMID 10049321, PMID 8898206, PMID 1385409, PMID 1309651, PMID 7916667, PMID 9880589, PMID 10766861

Pathway: Propiomazine H1-Antihistamine Immune Response Action Pathway (SMP0175119, PW176806)